One subsystem of Pseudomonas aeruginosa UCBPP-PA14 (BioModels MODEL2106110001), a genome-scale metabolic model of Pseudomonas aeruginosa UCBPP-PA14: 1 reaction and 1 gene.

1. Beta lactamase, EC 3.5.2.6
   H2O + Penam => H+ + Penicilloic acid  (cytosol)
   Genes: ampC
   KEGG R06363

Subsystem: Penicillin and cephalosporin biosynthesis